Reaction: L-homoserine + NADP(+) = Asparatate Semialdehyde + NADPH
Not balanced or not checked.

The same reaction in each source database:
- ModelSEED: NADPH + H+ + Asparatate Semialdehyde = NADP + L-Homoserine

Names: Homoserine dehydrogenase; JM_Cre_290; homoserine dehydrogenase
EC numbers: 1.1.1.3 (homoserine dehydrogenase)
Source identifiers: ModelSEED rxn33957
MetaNetX MNXR180459
